TRIP13
Organism: Homo sapiens
Identifier: Q15645
Protein name: Pachytene checkpoint protein 2 homolog

Regulation collected from pathway and interaction resources:
- MAD2L1BP (MAD2L1-binding protein) activates TRIP13 [HINT, HPRD, HuRI, InnateDB, IntAct, Lit-BM-17, SIGNOR, SPIKE; PMID 26324890, 29973720, 11591653, 16189514, 16169070, 19060904, 31515488, 32296183, 25092294]
- EGFR (Epidermal growth factor receptor) activates TRIP13 [PhosphoSite, SIGNOR, Sparser, iPTMnet; PMID 32860853, 34111559]
- MYC (Myc proto-oncogene protein) activates TRIP13 [SPIKE; PMID 17093053]
- PLK3 (Serine/threonine-protein kinase PLK3) acts on TRIP13 [HPRD, PhosphoPoint, SPIKE; PMID 16189514]
- E2F4 (Transcription factor E2F4) regulates transcription of TRIP13 [ENCODE-proximal, HTRIdb, PAZAR, ReMap, DoRothEA confidence B; PMID 17531812]
- hsa-miR-139-3p targets the mRNA of TRIP13 [miRTarBase; PMID 38067275]
- hsa-miR-30c-1* targets the mRNA of TRIP13 [miRTarBase; PMID 37627217]
- hsa-miR-30c-2* targets the mRNA of TRIP13 [miRTarBase; PMID 37627217]
- Phosphorylation at Tyr56 by EGFR [PhosphoSite, SIGNOR, Sparser; PMID 32860853, 34111559]
- Phosphorylation at Tyr206 by EGFR [PhosphoSite]
- Binding partners, no direction known: ADAM15 [HPRD, SPIKE; PMID 16189514]; ARL11 [HPRD, IntAct, SPIKE; PMID 16189514, 19060904, 31515488]; ARSA [HINT, InnateDB, IntAct; PMID 25910212, 26871637, 25416956, 21516116, 32296183]; ASB13 [HPRD, HuRI, SPIKE; PMID 16189514]; C11orf54 [HPRD, HuRI, IntAct; PMID 16189514, 19060904]; C4orf33 [HuRI, IntAct; PMID 25416956, 31515488, 32296183]; CARD14 [HPRD, SPIKE; PMID 16189514]; COMT [HPRD, IntAct, SPIKE; PMID 16189514, 19060904]; CRMP1 [HPRD, SPIKE; PMID 16169070]; CRYBA2 [HuRI, IntAct; PMID 19060904, 32296183]; CYB5R2 [HPRD, HuRI, IntAct, SPIKE; PMID 16189514, 25416956]; DDAH2 [HPRD, HuRI, IntAct, SPIKE; PMID 16189514, 19060904, 32296183]; DTX2 [HPRD, SPIKE; PMID 16189514, 16713569]; FNDC3B [HuRI, IntAct; PMID 25416956, 32296183]; GALT [HINT, HPRD, IntAct, SPIKE; PMID 26871637, 16189514]; GLYCTK [HPRD, HuRI, IntAct, SPIKE; PMID 16189514, 19060904, 25416956, 32296183]; GPRIN2 [HPRD, SPIKE; PMID 16189514]; GPSM1 [HPRD, SPIKE; PMID 16189514]; HDHD3 [HPRD, HuRI, IntAct, SPIKE; PMID 16189514, 19060904, 32296183]; INTS11 [HINT, HPRD, SPIKE; PMID 33961781, 16189514]; KRTAP12-1 [HuRI, IntAct; PMID 25416956, 32296183]; KRTAP3-2 [HPRD, SPIKE; PMID 16189514]; KRTAP6-1 [HuRI, IntAct; PMID 32296183]; LASP1 [HPRD, IntAct, SPIKE; PMID 16189514, 19060904, 21516116, 25416956]; LNX1 [HPRD, HuRI, IntAct, SPIKE; PMID 16189514, 25416956, 29892012, 32296183, 16713569]; LOXL4 [HPRD, IntAct, SPIKE; PMID 16189514, 19060904, 25416956]; MEAK7 [HPRD, IntAct; PMID 16189514, 19060904, 31515488]; METTL15 [HuRI, IntAct; PMID 25416956, 32296183]; MPPED2 [HuRI, IntAct; PMID 19060904, 25416956, 32296183]; NIF3L1 [HPRD, IntAct, SPIKE; PMID 16189514, 19060904, 16713569]
- Binding partners, no direction known: NME4 [HPRD, HuRI, IntAct, SPIKE; PMID 16189514, 32296183]; NTAQ1 [HPRD, IntAct, SPIKE; PMID 16189514, 19060904]; PBLD [HPRD, IntAct; PMID 16189514, 25416956]; PLAC8 [HPRD, SPIKE; PMID 16189514]; PLSCR3 [HPRD, HuRI, IntAct, SPIKE; PMID 16189514, 25416956, 32296183]; PLSCR4 [HPRD, HuRI, IntAct, SPIKE; PMID 16189514, 32296183]; PPP2CA [HPRD, HuRI, IntAct, SPIKE; PMID 16189514, 19060904, 32296183]; PRKN [HPRD, IntAct, SPIKE; PMID 16189514, 19060904, 24722188]; QARS1 [HuRI, IntAct; PMID 25416956, 32296183]; RBPMS [HPRD, SPIKE; PMID 16189514, 16713569]; RHOXF2 [HuRI, IntAct; PMID 19060904, 25416956, 32296183]; SEC24A [HPRD, SPIKE; PMID 16189514]; SELENBP1 [HPRD, HuRI, IntAct, SPIKE; PMID 16189514, 29892012, 31515488, 32296183]; SEMA4G [HPRD, SPIKE; PMID 16189514]; SIGLEC5 [HPRD, IntAct, SPIKE; PMID 16189514, 25416956]; SMUG1 [HPRD, SPIKE; PMID 16189514]; SPMIP9 [HPRD, HuRI, IntAct, SPIKE; PMID 16189514, 25416956, 32296183]; STAMBPL1 [HPRD, SPIKE; PMID 16189514]; TINAGL1 [HuRI, IntAct; PMID 25416956, 32296183]; TRIP13 [HINT, HPRD, HuRI, IntAct, Lit-BM-17; PMID 26324890, 29973720, 33597306, 11591653, 16189514, 16169070, 25416956, 32296183]; ZNF655 [HPRD, SPIKE; PMID 16189514]

Intercellular roles and location: intracellular